EC 4.2.3.190: manoyl oxide synthase

Reaction catalysed:
- 8-hydroxycopalyl diphosphate = (13R)-manoyl oxide + diphosphate
Comments:
- Manoyl oxide is found in many plants.
- This enzyme has been isolated from the plants, Grindelia hirsutula (gum weed), Plectranthus barbatus (forskohlii) and Marrubium vulgare (white horehound).
Class: Lyases (EC 4.-.-.-) > Carbon-oxygen lyases (EC 4.2.-.-) > Acting on phosphates (EC 4.2.3.-)
Rhea reactions: 8-hydroxycopalyl diphosphate = (13R)-manoyl oxide + diphosphate (RHEA:54516)
Cofactors recorded on its proteins: Mg(2+) (1)
Pathways recorded on its proteins:
- Secondary metabolite biosynthesis; terpenoid biosynthesis (1)

Swiss-Prot proteins (1 in 1 organisms):
- Marrubium vulgare (White horehound): ELS (A0A075FBG7)
